GMP biosynthesis in Wolbachia sp. subsp. Drosophila simulans (strain wRi)

Class: Purine metabolism

Sub-pathway: GMP from XMP (L-Gln route)
Step 1 of 1: GMP synthase [glutamine-hydrolyzing], gene guaA (WRi_001820), UniProt C0R5H8, EC 6.3.5.2
  XMP + L-glutamine + ATP + H2O = GMP + L-glutamate + AMP + diphosphate + 2 H(+) [RHEA:11680]
  Evidence for the pathway: by sequence model
